3-Hydroxy-3-(4-hydroxy-3-methoxyphenyl)propanoate <=> 4-Hydroxy-3-methoxy-benzaldehyde + Acetate
KEGG reaction R13323

[Equation]
3-Hydroxy-3-(4-hydroxy-3-methoxyphenyl)propanoate <=> 4-Hydroxy-3-methoxy-benzaldehyde + Acetate

[Compounds]
* Acetate (C00033, C2H4O2)
* 4-Hydroxy-3-methoxy-benzaldehyde (C00755, C8H8O3)
* 3-Hydroxy-3-(4-hydroxy-3-methoxyphenyl)propanoate (C22892, C10H12O5)

[Enzymes]
* ferulate hydratase/lyase (EC 4.1.2.65)

[Comment]
* the second step of two-step reaction (see R13324, R13322+R13323)
